A compound

## Properties
  Formula: C21H30O5
  Exact mass: 362.2093
  Mol weight: 362.46

## Reactions
  Corticosterone + 2 Reduced adrenal ferredoxin + Oxygen + 2 H+ <=> this compound + 2 Oxidized adrenal ferredoxin + H2O (R03262, EC 1.14.15.4, 1.14.15.5)
  this compound + Reduced adrenal ferredoxin + Oxygen <=> Aldosterone + Oxidized adrenal ferredoxin + 2 H2O (R03263, EC 1.14.15.4, 1.14.15.5)

## Pathways
  Steroid hormone biosynthesis (map00140)
  Metabolic pathways (map01100)
  Aldosterone synthesis and secretion (map04925)

## Modules
  C21-Steroid hormone biosynthesis, progesterone => corticosterone/aldosterone (M00108)

## Classification
  Compounds with biological roles > Hormones and transmitters > Steroid hormones > Mineralocorticoids
  Lipids > ST  Sterol lipids > ST02 Steroids > ST0203 C21 steroids (gluco/mineralocorticoids, progestogins) and derivatives

The compound described above: 18-Hydroxycorticosterone
KEGG compound C01124

## Cross-references
  CAS: 561-65-9
  PubChem: 4355
  ChEBI: 16485
  LIPIDMAPS: LMST02030091
  J-GLOBAL: J188.422K
